A lipid-related gene of Rattus norvegicus (LIPID MAPS Proteome Database).

EC Number: 3.1.1.-
Cofactor: Name=Ca(2+); Xref=ChEBI:CHEBI:29108; Evidence= ;
Function: Catalyzes the hydrolysis of diacylglycerol (DAG) to 2- arachidonoyl-glycerol (2-AG), the most abundant endocannabinoid in tissues. Required for axonal growth during development and for retrograde synaptic signaling at mature synapses (By similarity)
Similarity: Belongs to the AB hydrolase superfamily. Lipase family
Subcellular Location: Cell membrane ; Multi-pass membrane protein .
KEGG pathways: Retrograde endocannabinoid signaling
Reactome pathways: Arachidonate production from DAG; Effects of PIP2 hydrolysis; G alpha (q) signalling events; Gastrin-CREB signalling pathway via PKC and MAPK; GPCR downstream signaling; Hemostasis; Platelet activation, signaling and aggregation; Signaling by GPCR; Signal Transduction
GO function: hydrolase activity (IEA); metal ion binding (IEA)
GO process: arachidonic acid metabolic process (IEA); diacylglycerol catabolic process (IEA); endocannabinoid signaling pathway (IEA); neuroblast proliferation (IEA); neurotransmitter biosynthetic process (IEA)
GO component: integral component of membrane (IEA); plasma membrane (IEA)
Domains: Alpha/Beta hydrolase fold; Fungal lipase-like domain

Together, these records describe Dagla, diacylglycerol lipase, alpha (Rattus norvegicus).